Organism: Homo sapiens

Regulation collected from pathway and interaction resources:
- TNFSF13B (Tumor necrosis factor ligand superfamily member 13B) activates [this gene product] [CellCall, CellChatDB, CellPhoneDB, CellTalkDB, EMBRACE, Fantom5, Guide2Pharma, HINT, HPMR, HPRD, ICELLNET, InnateDB, KEGG, Ramilowski2015, SIGNOR, STRING, UniProt, Wang, connectomeDB2020, iTALK, scConnect; PMID 11509692, 12721620, 15851487, 12571250, 12715002, 12755599, 22505257, 11239407, 15644327]
- TRAF3 (TNF receptor-associated factor 3) inhibits [this gene product] [BioGRID, ELM, HINT, HPRD, InnateDB, Lit-BM-17, Wang; PMID 12471121, 21041452, 15585864]
- Signalling regulators without a cited paper, each activates [this gene product]: DTL [KEGG]
- NFKB1 complex induces transcription of [this gene product] [ExTRI, TRRUST; PMID 20025535, 20230666, 21607696, 21744373]
- NFKB1+NFKB2 complex induces transcription of [this gene product] [ExTRI, TRRUST; PMID 20025535, 20230666, 21607696, 21744373]
- NFKB1+REL complex induces transcription of [this gene product] [ExTRI, TRRUST; PMID 20025535, 20230666, 21607696, 21744373]
- NFKB1+RELA complex induces transcription of [this gene product] [ExTRI, TRRUST; PMID 20025535, 20230666, 21607696, 21744373]
- NFKB1+RELB complex induces transcription of [this gene product] [ExTRI, TRRUST; PMID 20025535, 20230666, 21607696, 21744373]
- NFKB2 complex induces transcription of [this gene product] [ExTRI, TRRUST; PMID 20025535, 20230666, 21607696, 21744373]
- NFKB2+REL complex induces transcription of [this gene product] [ExTRI, TRRUST; PMID 20025535, 20230666, 21607696, 21744373]
- NFKB2+RELA complex induces transcription of [this gene product] [ExTRI, TRRUST; PMID 20025535, 20230666, 21607696, 21744373]
- NFKB2+RELB complex induces transcription of [this gene product] [ExTRI, TRRUST; PMID 20025535, 20230666, 21607696, 21744373]
- REL complex induces transcription of [this gene product] [ExTRI, TRRUST; PMID 20025535, 20230666, 21607696, 21744373]
- RELA complex induces transcription of [this gene product] [ExTRI, TRRUST; PMID 20025535, 20230666, 21607696, 21744373]
- RELA+RELB complex induces transcription of [this gene product] [ExTRI, TRRUST; PMID 20025535, 20230666, 21607696, 21744373]
- RELB complex induces transcription of [this gene product] [ExTRI, TRRUST; PMID 20025535, 20230666, 21607696, 21744373]
- REL+RELA complex induces transcription of [this gene product] [ExTRI, TRRUST; PMID 20025535, 20230666, 21607696, 21744373]
- REL+RELB complex induces transcription of [this gene product] [ExTRI, TRRUST; PMID 20025535, 20230666, 21607696, 21744373]
- NFKB1 (Nuclear factor NF-kappa-B p105 subunit) induces transcription of [this gene product] [ENCODE-distal, TRRUST, DoRothEA confidence D; PMID 20025535]
- RELA (Transcription factor p65) induces transcription of [this gene product] [TRRUST, DoRothEA confidence D; PMID 20025535]
- Binding partners, no direction known: [this gene product] [HINT, HPRD; PMID 12715002, 12721620, 22505257, 11509692, 11747837, 12374279]

Intercellular roles and location: adhesion, cell adhesion, cell surface, extracellular, intracellular, plasma membrane, plasma membrane transmembrane, receptor, transmembrane, transmembrane predicted
SIGNOR pathways: NF-KB Non Canonical

Target: TNFRSF13C
Identifier: Q96RJ3
Protein name: Tumor necrosis factor receptor superfamily member 13C